Pathway figure: Intracellular NAD metabolism
Paper: NAD metabolites interfere with proliferation and functional properties of THP-1 cells. Katharina Petin, et al. Innate Immun. 2019 Jul;25(5):280-293. PMC6830904, F1
Candidate Homo sapiens genes, from OCR of the figure and alias matching: NMNAT1, NMNAT3, NMNAT2, NRK, CD38, NAMPT, NNMT, AOX1
Candidate Mus musculus genes, from OCR of the figure and alias matching: Nmnat1, Nmnat3, Nmnat2, Nrk, nr, Cd38, Nampt, Nnmt, Aox1

Caption: Intracellular NAD metabolism. NAM is a product of deacetylation and ADP-ribosylation reactions, which are catalysed by NAD-consuming enzymes such as sirtuins, PARPs, ARTs and CD38. NAMPT, the rate-limiting step in the NAD salvage pathway, catalyses the formation of NMN from NAM and 5′-phosphoribosyl-1-pyrophosphate. NMN is then converted into NAD by NMNAT 1-3. NAM can also be methylated by NNMT leading to the formation of MNA. NR enters the NAD biosynthesis pathway by phosphorylation to NMN, a step catalysed by NRKs. Other NAD biosynthesis pathways include the de novo synthesis starting from tryptophan and the Preiss–Handler route by which nicotinic acid enters the de novo pathway.
